One subsystem of iEC1349_Crooks, a genome-scale metabolic model of Escherichia coli ATCC 8739: 1 reaction and 1 gene.
The model file names no subsystems; reactions are grouped by the subsystem or pathway that their identifiers have in BiGG, VMH, KEGG or MetaCyc, so a group may be only a fragment of its pathway.

reaction | equation | compartment | EC | gene rule | PMID
3-oxoadipyl-CoA thiolase | CoA + 3-Oxoadipyl-CoA -> Acetyl-CoA + Succinyl-CoA | cytosol | 2.3.1.16, 2.3.1.174 | ECOLC_RS12095 | -

Subsystem: Benzoate degradation